Target: EPB41L4A
Organism: Homo sapiens
Identifier: Q9HCS5
Protein name: Band 4.1-like protein 4A

Regulation collected from pathway and interaction resources:
1. CTNNB1 (Catenin beta-1) induces transcription of EPB41L4A [TFactS; PMID 10874211]
2. FOXP3 (Forkhead box protein P3) regulates transcription of EPB41L4A [HTRIdb; PMID 20554955]

Intercellular roles and location: intracellular, intracellular intercellular related